Mitochondrial pathway: CIII assembly factors
Species: Mus musculus
Database: MitoCarta3.0 (Rath et al. 2021, PMID:33174596)
Parent terms: is a Complex III

Members (6):
- Bcs1l (BCS1 homolog, ubiquinol-cytochrome c reductase complex chaperone): (inner membrane)
- Lyrm7 (LYR motif containing 7): (matrix)
- Ttc19 (tetratricopeptide repeat domain 19): (inner membrane)
- Uqcc1 (ubiquinol-cytochrome c reductase complex assembly factor 1): (inner membrane)
- Uqcc2 (ubiquinol-cytochrome c reductase complex assembly factor 2): (inner membrane)
- Uqcc3 (ubiquinol-cytochrome c reductase complex assembly factor 3): (inner membrane)
